Equation: a 1,2-saturated acyl-CoA + an acyl-CoA + H2O = an (R)-2-alkyl-3-oxoalkanoate + 2 CoA + H(+)
Left side:
- a 1,2-saturated acyl-CoA [2-saturated acyl-CoA(4−)]: CHEBI:142092; formula C23H33N7O17P3SR, charge -4; SMILES *CC(=O)SCCNC(=O)CCNC(=O)[C@H](O)C(C)(C)COP(=O)([O-])OP(=O)([O-])OC[C@H]1O[C@@H](n2cnc3c(N)ncnc32)[C@H](O)[C@@H]1OP(=O)([O-])[O-]
- an acyl-CoA [acyl-CoA(4−)]: CHEBI:58342; formula C22H31N7O17P3SR, charge -4; SMILES [1*]C(=O)SCCNC(=O)CCNC(=O)[C@H](O)C(C)(C)COP(=O)([O-])OP(=O)([O-])OC[C@H]1O[C@@H](n2cnc3c(N)ncnc32)[C@H](O)[C@@H]1OP(=O)([O-])[O-]
- H2O [water]: CHEBI:15377; formula H2O, charge 0; SMILES O
Right side:
- an (R)-2-alkyl-3-oxoalkanoate [(R)-2-alkyl-3-oxoalkanoate]: CHEBI:138341; formula C3HO3R2, charge -1; SMILES *C(=O)[C@@H](*)C(=O)[O-]
- H(+) [hydron]: CHEBI:15378; formula H, charge 1; SMILES [H+]
- 2 x CoA [coenzyme A(4−)]: CHEBI:57287; formula C21H32N7O16P3S, charge -4; SMILES CC(C)(COP(=O)([O-])OP(=O)([O-])OC[C@H]1O[C@@H](n2cnc3c(N)ncnc32)[C@H](O)[C@@H]1OP(=O)([O-])[O-])[C@@H](O)C(=O)NCCC(=O)NCCS
Reaction SMILES (left to right): *CC(=O)SCCNC(=O)CCNC(=O)[C@H](O)C(C)(C)COP(=O)([O-])OP(=O)([O-])OC[C@H]1O[C@@H](N2C=NC3=C2N=CN=C3N)[C@H](O)[C@@H]1OP(=O)([O-])[O-].[1*]C(=O)SCCNC(=O)CCNC(=O)[C@H](O)C(C)(C)COP(=O)([O-])OP(=O)([O-])OC[C@H]1O[C@@H](N2C=NC3=C2N=CN=C3N)[C@H](O)[C@@H]1OP(=O)([O-])[O-].[H]O[H]>>*C(=O)[C@@H](*)C(=O)[O-].CC(C)(COP(=O)([O-])OP(=O)([O-])OC[C@H]1O[C@@H](N2C=NC3=C2N=CN=C3N)[C@H](O)[C@@H]1OP(=O)([O-])[O-])[C@@H](O)C(=O)NCCC(=O)NCCS.CC(C)(COP(=O)([O-])OP(=O)([O-])OC[C@H]1O[C@@H](N2C=NC3=C2N=CN=C3N)[C@H](O)[C@@H]1OP(=O)([O-])[O-])[C@@H](O)C(=O)NCCC(=O)NCCS.[H+]
Status: approved, chemically balanced.

Enzymes curated in Swiss-Prot (2 proteins, 2 organisms):
- Xanthomonas campestris pv. campestris (strain ATCC 33913 / DSM 3586 / NCPPB 528 / LMG 568 / P 25): oleA (Q8PDX2; physiological direction left-to-right; experimental; PMID:21266575, PMID:22524624, PMID:27815501)
- Shewanella oneidensis (strain ATCC 700550 / JCM 31522 / CIP 106686 / LMG 19005 / NCIMB 14063 / MR-1): oleA (Q8EG66; physiological direction left-to-right; by similarity)

Literature: PMID:21266575, PMID:27815501, PMID:20418444, PMID:22524624

Enzyme classification: EC 2.3.3.20, acyl-CoA:acyl-CoA alkyltransferase
Cross-references: MetaCyc RXN-18555; KEGG R11958
Rhea entry RHEA:55980.
